Automatic matches of the figure's words to Homo sapiens gene names (unchecked): CXCL12, CXCR4, STAT3
Automatic matches of the figure's words to Mus musculus gene names (unchecked): Cxcl12, Cxcr4, ras, Stat3, Tme

Caption: Molecular mechanisms of modifiable risk factor mediated induction of cytokines involving subsequent activation of CREB, resulting in pancreatic cancer growth and progression. NNK induces GM-CSF release from pancreas cells, which can then activate CREB through AKT/PI3K pathway. Molecular pathway of heavy alcohol-induced CXCL12 release can activate CREB, through CXCR4 pathway (unpublished data). Obesity can activate CREB and lead to STAT3 activation through enhanced IL-6 release. These risk factors alone, or in combination with other factors, can mediate pathogenesis of pancreatic cancer through CREB signaling.
Paper: New mechanistic insights into modifiable risk factors that promote pancreatic cancer. Supriya Srinivasan, et al. Oncotarget. 2019 Mar 29;10(25):2417-2418. PMC6497434, F1
Pathway figure: New mechanistic insights into modifiable risk factors that promote pancreatic cancer
